BMI1
Organism: Homo sapiens
Identifier: P35226
Protein name: Polycomb complex protein BMI-1

Regulation collected from pathway and interaction resources:
CSNK2A1 (Casein kinase II subunit alpha) inhibits BMI1 [HINT, PhosphoSite, SIGNOR, Sparser; PMID 21282530, 28270146, 34316702]
AKT1 (RAC-alpha serine/threonine-protein kinase) activates BMI1 [PhosphoSite, REACH, SIGNOR, Sparser, iPTMnet; PMID 22505453, 23092893]
AKT2 (RAC-beta serine/threonine-protein kinase) activates BMI1 [PhosphoSite, REACH, SIGNOR, Sparser; PMID 23092893, 22505453]
UBAP2L (Ubiquitin-associated protein 2-like) activates BMI1 [InnateDB, SIGNOR; PMID 24457600, 25185265]
AKT3 (RAC-gamma serine/threonine-protein kinase) activates BMI1 [SIGNOR; PMID 22505453]
BIRC6+RPS27A complex activates BMI1 [SIGNOR; PMID 34199813]
BIRC6+UBA52 complex activates BMI1 [SIGNOR; PMID 34199813]
BIRC6+UBB complex activates BMI1 [SIGNOR; PMID 34199813]
BIRC6+UBC complex activates BMI1 [SIGNOR; PMID 34199813]
CUL3+RBX1+SKP1 complex activates BMI1 [SIGNOR; PMID 15897469]
FOXM1 (Forkhead box protein M1) activates BMI1 [SPIKE; PMID 18408007]
PTEN (Phosphatidylinositol 3,4,5-trisphosphate 3-phosphatase and dual-specificity protein phosphatase PTEN) inhibits BMI1 [IntAct, Lit-BM-17, Wang; PMID 19903340]
RPS27A+UBE2A complex activates BMI1 [SIGNOR; PMID 34199813]
RPS27A+UBE2B complex activates BMI1 [SIGNOR; PMID 34199813]
RPS27A+UBE2C complex activates BMI1 [SIGNOR; PMID 34199813]
RPS27A+UBE2D1 complex activates BMI1 [SIGNOR; PMID 34199813]
RPS27A+UBE2D2 complex activates BMI1 [SIGNOR; PMID 34199813]
RPS27A+UBE2D3 complex activates BMI1 [SIGNOR; PMID 34199813]
RPS27A+UBE2D4 complex activates BMI1 [SIGNOR; PMID 34199813]
RPS27A+UBE2E1 complex activates BMI1 [SIGNOR; PMID 34199813]
RPS27A+UBE2E2 complex activates BMI1 [SIGNOR; PMID 34199813]
RPS27A+UBE2E3 complex activates BMI1 [SIGNOR; PMID 34199813]
RPS27A+UBE2G1 complex activates BMI1 [SIGNOR; PMID 34199813]
RPS27A+UBE2G2 complex activates BMI1 [SIGNOR; PMID 34199813]
RPS27A+UBE2H complex activates BMI1 [SIGNOR; PMID 34199813]
RPS27A+UBE2I complex activates BMI1 [SIGNOR; PMID 34199813]
RPS27A+UBE2J1 complex activates BMI1 [SIGNOR; PMID 34199813]
RPS27A+UBE2J2 complex activates BMI1 [SIGNOR; PMID 34199813]
RPS27A+UBE2K complex activates BMI1 [SIGNOR; PMID 34199813]
RPS27A+UBE2L3 complex activates BMI1 [SIGNOR; PMID 34199813]
RPS27A+UBE2L5 complex activates BMI1 [SIGNOR; PMID 34199813]
RPS27A+UBE2L6 complex activates BMI1 [SIGNOR; PMID 34199813]
RPS27A+UBE2M complex activates BMI1 [SIGNOR; PMID 34199813]
RPS27A+UBE2N complex activates BMI1 [SIGNOR; PMID 34199813]
RPS27A+UBE2NL complex activates BMI1 [SIGNOR; PMID 34199813]
RPS27A+UBE2Q1 complex activates BMI1 [SIGNOR; PMID 34199813]
RPS27A+UBE2Q2 complex activates BMI1 [SIGNOR; PMID 34199813]
RPS27A+UBE2R2 complex activates BMI1 [SIGNOR; PMID 34199813]
RPS27A+UBE2S complex activates BMI1 [SIGNOR; PMID 34199813]
RPS27A+UBE2T complex activates BMI1 [SIGNOR; PMID 34199813]
RPS27A+UBE2U complex activates BMI1 [SIGNOR; PMID 34199813]
RPS27A+UBE2V1 complex activates BMI1 [SIGNOR; PMID 34199813]
RPS27A+UBE2V2 complex activates BMI1 [SIGNOR; PMID 34199813]
RPS27A+UBE2W complex activates BMI1 [SIGNOR; PMID 34199813]
RPS27A+UBE2Z complex activates BMI1 [SIGNOR; PMID 34199813]
SPOP (Speckle-type POZ protein) activates BMI1 [SIGNOR; PMID 15897469]
UBA52+UBE2A complex activates BMI1 [SIGNOR; PMID 34199813]
UBA52+UBE2B complex activates BMI1 [SIGNOR; PMID 34199813]
UBA52+UBE2C complex activates BMI1 [SIGNOR; PMID 34199813]
UBA52+UBE2D1 complex activates BMI1 [SIGNOR; PMID 34199813]
UBA52+UBE2D2 complex activates BMI1 [SIGNOR; PMID 34199813]
UBA52+UBE2D3 complex activates BMI1 [SIGNOR; PMID 34199813]
UBA52+UBE2D4 complex activates BMI1 [SIGNOR; PMID 34199813]
UBA52+UBE2E1 complex activates BMI1 [SIGNOR; PMID 34199813]
UBA52+UBE2E2 complex activates BMI1 [SIGNOR; PMID 34199813]
UBA52+UBE2E3 complex activates BMI1 [SIGNOR; PMID 34199813]
UBA52+UBE2G1 complex activates BMI1 [SIGNOR; PMID 34199813]
UBA52+UBE2G2 complex activates BMI1 [SIGNOR; PMID 34199813]
UBA52+UBE2H complex activates BMI1 [SIGNOR; PMID 34199813]
UBA52+UBE2I complex activates BMI1 [SIGNOR; PMID 34199813]
UBA52+UBE2J1 complex activates BMI1 [SIGNOR; PMID 34199813]
UBA52+UBE2J2 complex activates BMI1 [SIGNOR; PMID 34199813]
UBA52+UBE2K complex activates BMI1 [SIGNOR; PMID 34199813]
UBA52+UBE2L3 complex activates BMI1 [SIGNOR; PMID 34199813]
UBA52+UBE2L5 complex activates BMI1 [SIGNOR; PMID 34199813]
UBA52+UBE2L6 complex activates BMI1 [SIGNOR; PMID 34199813]
UBA52+UBE2M complex activates BMI1 [SIGNOR; PMID 34199813]
UBA52+UBE2N complex activates BMI1 [SIGNOR; PMID 34199813]
UBA52+UBE2NL complex activates BMI1 [SIGNOR; PMID 34199813]
UBA52+UBE2Q1 complex activates BMI1 [SIGNOR; PMID 34199813]
UBA52+UBE2Q2 complex activates BMI1 [SIGNOR; PMID 34199813]
UBA52+UBE2R2 complex activates BMI1 [SIGNOR; PMID 34199813]
UBA52+UBE2S complex activates BMI1 [SIGNOR; PMID 34199813]
UBA52+UBE2T complex activates BMI1 [SIGNOR; PMID 34199813]
UBA52+UBE2U complex activates BMI1 [SIGNOR; PMID 34199813]
UBA52+UBE2V1 complex activates BMI1 [SIGNOR; PMID 34199813]
UBA52+UBE2V2 complex activates BMI1 [SIGNOR; PMID 34199813]
UBA52+UBE2W complex activates BMI1 [SIGNOR; PMID 34199813]
UBA52+UBE2Z complex activates BMI1 [SIGNOR; PMID 34199813]
UBB+UBE2A complex activates BMI1 [SIGNOR; PMID 34199813]
UBB+UBE2B complex activates BMI1 [SIGNOR; PMID 34199813]
UBB+UBE2C complex activates BMI1 [SIGNOR; PMID 34199813]
UBB+UBE2D1 complex activates BMI1 [SIGNOR; PMID 34199813]
UBB+UBE2D2 complex activates BMI1 [SIGNOR; PMID 34199813]
UBB+UBE2D3 complex activates BMI1 [SIGNOR; PMID 34199813]
UBB+UBE2D4 complex activates BMI1 [SIGNOR; PMID 34199813]
UBB+UBE2E1 complex activates BMI1 [SIGNOR; PMID 34199813]
UBB+UBE2E2 complex activates BMI1 [SIGNOR; PMID 34199813]
UBB+UBE2E3 complex activates BMI1 [SIGNOR; PMID 34199813]
UBB+UBE2G1 complex activates BMI1 [SIGNOR; PMID 34199813]
UBB+UBE2G2 complex activates BMI1 [SIGNOR; PMID 34199813]
UBB+UBE2H complex activates BMI1 [SIGNOR; PMID 34199813]
UBB+UBE2I complex activates BMI1 [SIGNOR; PMID 34199813]
UBB+UBE2J1 complex activates BMI1 [SIGNOR; PMID 34199813]
UBB+UBE2J2 complex activates BMI1 [SIGNOR; PMID 34199813]
UBB+UBE2K complex activates BMI1 [SIGNOR; PMID 34199813]
UBB+UBE2L3 complex activates BMI1 [SIGNOR; PMID 34199813]
UBB+UBE2L5 complex activates BMI1 [SIGNOR; PMID 34199813]
UBB+UBE2L6 complex activates BMI1 [SIGNOR; PMID 34199813]
UBB+UBE2M complex activates BMI1 [SIGNOR; PMID 34199813]
UBB+UBE2N complex activates BMI1 [SIGNOR; PMID 34199813]
UBB+UBE2NL complex activates BMI1 [SIGNOR; PMID 34199813]
UBB+UBE2Q1 complex activates BMI1 [SIGNOR; PMID 34199813]
UBB+UBE2Q2 complex activates BMI1 [SIGNOR; PMID 34199813]
UBB+UBE2R2 complex activates BMI1 [SIGNOR; PMID 34199813]
UBB+UBE2S complex activates BMI1 [SIGNOR; PMID 34199813]
UBB+UBE2T complex activates BMI1 [SIGNOR; PMID 34199813]
UBB+UBE2U complex activates BMI1 [SIGNOR; PMID 34199813]
UBB+UBE2V1 complex activates BMI1 [SIGNOR; PMID 34199813]
UBB+UBE2V2 complex activates BMI1 [SIGNOR; PMID 34199813]
UBB+UBE2W complex activates BMI1 [SIGNOR; PMID 34199813]
UBB+UBE2Z complex activates BMI1 [SIGNOR; PMID 34199813]
UBC+UBE2A complex activates BMI1 [SIGNOR; PMID 34199813]
UBC+UBE2B complex activates BMI1 [SIGNOR; PMID 34199813]
UBC+UBE2C complex activates BMI1 [SIGNOR; PMID 34199813]
UBC+UBE2D1 complex activates BMI1 [SIGNOR; PMID 34199813]
UBC+UBE2D2 complex activates BMI1 [SIGNOR; PMID 34199813]
UBC+UBE2D3 complex activates BMI1 [SIGNOR; PMID 34199813]
UBC+UBE2D4 complex activates BMI1 [SIGNOR; PMID 34199813]
UBC+UBE2E1 complex activates BMI1 [SIGNOR; PMID 34199813]
UBC+UBE2E2 complex activates BMI1 [SIGNOR; PMID 34199813]
UBC+UBE2E3 complex activates BMI1 [SIGNOR; PMID 34199813]
UBC+UBE2G1 complex activates BMI1 [SIGNOR; PMID 34199813]
UBC+UBE2G2 complex activates BMI1 [SIGNOR; PMID 34199813]
UBC+UBE2H complex activates BMI1 [SIGNOR; PMID 34199813]
UBC+UBE2I complex activates BMI1 [SIGNOR; PMID 34199813]
UBC+UBE2J1 complex activates BMI1 [SIGNOR; PMID 34199813]
UBC+UBE2J2 complex activates BMI1 [SIGNOR; PMID 34199813]
UBC+UBE2K complex activates BMI1 [SIGNOR; PMID 34199813]
UBC+UBE2L3 complex activates BMI1 [SIGNOR; PMID 34199813]
UBC+UBE2L5 complex activates BMI1 [SIGNOR; PMID 34199813]
UBC+UBE2L6 complex activates BMI1 [SIGNOR; PMID 34199813]
UBC+UBE2M complex activates BMI1 [SIGNOR; PMID 34199813]
UBC+UBE2N complex activates BMI1 [SIGNOR; PMID 34199813]
UBC+UBE2NL complex activates BMI1 [SIGNOR; PMID 34199813]
UBC+UBE2Q1 complex activates BMI1 [SIGNOR; PMID 34199813]
UBC+UBE2Q2 complex activates BMI1 [SIGNOR; PMID 34199813]
UBC+UBE2R2 complex activates BMI1 [SIGNOR; PMID 34199813]
UBC+UBE2S complex activates BMI1 [SIGNOR; PMID 34199813]
UBC+UBE2T complex activates BMI1 [SIGNOR; PMID 34199813]
UBC+UBE2U complex activates BMI1 [SIGNOR; PMID 34199813]
UBC+UBE2V1 complex activates BMI1 [SIGNOR; PMID 34199813]
UBC+UBE2V2 complex activates BMI1 [SIGNOR; PMID 34199813]
UBC+UBE2W complex activates BMI1 [SIGNOR; PMID 34199813]
UBC+UBE2Z complex activates BMI1 [SIGNOR; PMID 34199813]
Signalling regulators without a cited paper, each inhibits BMI1: HOXB9 [Wang]
Signalling regulators without a cited paper, each activates BMI1: MAPKAPK3 [PhosphoPoint, Wang]; MAX, MYC, PBX1, PRKACA [Wang]
MYC (Myc proto-oncogene protein) induces transcription of BMI1 [ExTRI, NTNU.Curated, TRRUST, DoRothEA confidence D; PMID 17151361, 21856782, 23342141, 23601184]
E2F1 (Transcription factor E2F1) induces transcription of BMI1 [ExTRI, NTNU.Curated, TFactS, TRRUST, DoRothEA confidence A; PMID 16582100, 17360938, 23796898]
MYCN (N-myc proto-oncogene protein) induces transcription of BMI1 [ExTRI, NTNU.Curated, TRRUST, DoRothEA confidence D; PMID 20190806, 21856782]
BCOR (BCL-6 corepressor) induces transcription of BMI1 [IntAct; PMID 27505670]
BMI1 (Polycomb complex protein BMI-1) induces transcription of BMI1 [SIGNOR; PMID 23239878]
CEBPA (CCAAT/enhancer-binding protein alpha) represses transcription of BMI1 [ExTRI, NTNU.Curated; PMID 15589173]
EGR1 (Early growth response protein 1) induces transcription of BMI1 [ExTRI, NTNU.Curated, PAZAR, DoRothEA confidence D; PMID 23483971]
FOXM1 (Forkhead box protein M1) induces transcription of BMI1 [ExTRI, GEREDB, NTNU.Curated, TFe, DoRothEA confidence A; PMID 18408007]
FOXP3 (Forkhead box protein P3) regulates transcription of BMI1 [HTRIdb; PMID 20554955]
GLI1 (Transcription activator GLI1) induces transcription of BMI1 [ExTRI, NTNU.Curated; PMID 21685941]
NANOG (Homeobox protein NANOG) induces transcription of BMI1 [ExTRI, NTNU.Curated; PMID 23708658]
SALL4 (Sal-like protein 4) induces transcription of BMI1 [ExTRI, GEREDB, NTNU.Curated; PMID 17557835]
SOX9 (Transcription factor SOX-9) induces transcription of BMI1 [Pavlidis2021; PMID 22246670]
TWIST1 (Twist-related protein 1) induces transcription of BMI1 [ExTRI, NTNU.Curated, TRRUST, DoRothEA confidence D; PMID 21876555]
ZEB1 (Zinc finger E-box-binding homeobox 1) induces transcription of BMI1 [ExTRI, NTNU.Curated; PMID 24371144]
Transcription factors without a cited paper, each induces transcription of BMI1: MAX [KEGG-MEDICUS]
hsa-miR-128a targets the mRNA of BMI1 [miRTarBase, ncRDeathDB; PMID 19010882, 19941032, 20574517, 23019226, 24903149, 26717043, 25764126]
hsa-miR-200b-3p targets the mRNA of BMI1 [miRTarBase, miRecords; PMID 21840484, 24317363, 26919246, 28383782, 21725369]
hsa-miR-203a-3p targets the mRNA of BMI1 [miRTarBase; PMID 21159887, 21840484, 25475727, 26847520]
hsa-miR-218 targets the mRNA of BMI1 [miRTarBase, ncRDeathDB; PMID 23255074, 23950210, 25999024, 23996750]
hsa-miR-15a-5p targets the mRNA of BMI1 [miR2Disease, miRDeathDB, miRTarBase, miRecords, ncRDeathDB; PMID 19903841, 26717043, 26894855]
hsa-miR-16 targets the mRNA of BMI1 [miR2Disease, miRDeathDB, miRTarBase, miRecords, ncRDeathDB; PMID 19903841, 23686310, 27596816]
hsa-miR-200c targets the mRNA of BMI1 [miR2Disease, miRTarBase; PMID 19665978, 21294122, 21840484]
hsa-miR-495-3p targets the mRNA of BMI1 [miRTarBase; PMID 23105110, 26020378, 28628915]
hsa-miR-194-5p targets the mRNA of BMI1 [miRTarBase; PMID 21851624, 26717043]
hsa-miR-218-1-3p targets the mRNA of BMI1 [ncRDeathDB; PMID 23255074, 23996750]
hsa-miR-218-2-3p targets the mRNA of BMI1 [ncRDeathDB; PMID 23255074, 23996750]
hsa-miR-494-3p targets the mRNA of BMI1 [miRTarBase; PMID 23105110, 27399693]
hsa-let-7g targets the mRNA of BMI1 [miRTarBase; PMID 20309945]
hsa-miR-1285 targets the mRNA of BMI1 [ncRDeathDB; PMID 25764126]
hsa-miR-15a-3p targets the mRNA of BMI1 [miRDeathDB, ncRDeathDB; PMID 19903841]
hsa-miR-15b targets the mRNA of BMI1 [miRecords; PMID 21725369]
hsa-miR-16-1* targets the mRNA of BMI1 [miRDeathDB, ncRDeathDB; PMID 19903841]
hsa-miR-16-2-3p targets the mRNA of BMI1 [miRDeathDB, ncRDeathDB; PMID 19903841]
hsa-miR-183 targets the mRNA of BMI1 [miRTarBase; PMID 25295122]
hsa-miR-300 targets the mRNA of BMI1 [miRTarBase; PMID 23105110]
hsa-miR-302a-3p targets the mRNA of BMI1 [miRTarBase, ncRDeathDB; PMID 24861464]
hsa-miR-302a-5p targets the mRNA of BMI1 [ncRDeathDB; PMID 24861464]
hsa-miR-302b targets the mRNA of BMI1 [miRTarBase, miRecords; PMID 21062975]
hsa-miR-30e-5p;hsa-miR-30e targets the mRNA of BMI1 [miRTarBase; PMID 24312366]
hsa-miR-338-5p targets the mRNA of BMI1 [miRTarBase; PMID 27166996]
hsa-miR-340;hsa-miR-340* targets the mRNA of BMI1 [miRTarBase; PMID 32005118]
hsa-miR-368;hsa-miR-376c targets the mRNA of BMI1 [miRTarBase; PMID 27345009]
hsa-miR-381 targets the mRNA of BMI1 [miRTarBase; PMID 33407350]
hsa-miR-4448 targets the mRNA of BMI1 [ncRDeathDB; PMID 24861464]
hsa-miR-487b-3p targets the mRNA of BMI1 [miRTarBase; PMID 23426183]
hsa-miR-544 targets the mRNA of BMI1 [miRTarBase; PMID 23105110]
hsa-miR-708 targets the mRNA of BMI1 [miRDeathDB, miRTarBase, miRecords; PMID 21852381]
hsa-miR-708* targets the mRNA of BMI1 [miRDeathDB; PMID 21852381]
Phosphorylation at Ser110 by CSNK2A1 [PhosphoSite, SIGNOR, Sparser; PMID 28270146]
Phosphorylation at Ser316 by AKT1 [PhosphoSite, REACH, SIGNOR, Sparser; PMID 22505453, 23092893]; AKT2 [PhosphoSite, REACH, SIGNOR, Sparser; PMID 22505453, 23092893]; AKT3 [SIGNOR; PMID 22505453]
Binding partners, no direction known: BMI1 [HINT, HPRD; PMID 19956605, 26151332, 27827373, 34316702, 9858531]; CBX2 [HINT, InnateDB; PMID 33961781, 34316702, 24457600]; CBX4 [HINT, IntAct, SPIKE; PMID 12829790, 17332741, 22078878, 26496610, 33961781, 34316702]; CBX6 [HINT, IntAct; PMID 21282530, 33961781, 34316702]; CBX7 [HINT, IntAct, SPIKE; PMID 17332741, 19636380, 20543829, 20601937, 21282530, 33961781]; CBX8 [HINT, HPRD, InnateDB, IntAct, SPIKE; PMID 10825164, 17332741, 19636380, 20543829, 20601937, 21282530, 26496610, 33961781, 34316702, 24457600]; CEP126 [HPRD, SPIKE; PMID 16169070, 17145710]; E2F6 [HPRD, SPIKE; PMID 11171983, 16189514]; EED [HINT, InnateDB; PMID 23238014, 24457600]; H2AC4 [HINT, InnateDB; PMID 27832544, 29386386, 33589814, 34316702, 24457600]; H2BC3 [HINT, InnateDB; PMID 33589814, 34316702, 24457600]; IMMT [HINT, HPRD, Lit-BM-17, SPIKE; PMID 34316702, 16169070, 24457600, 17145710]; KAT5 [HPRD, SPIKE; PMID 16169070, 17145710]; KMT2A [HPRD, SPIKE; PMID 12829790]; LRIF1 [HPRD, SPIKE; PMID 16169070]; MOV10 [HINT, IntAct; PMID 20543829, 34316702]; PHC1 [HINT, HPRD, IntAct, Lit-BM-17; PMID 23523425, 33961781, 9009205, 9121482, 15563468, 19636380, 20601937, 22325352, 27647897, 27705803, 9199346]; PHC2 [HINT, HPRD, InnateDB, IntAct, Lit-BM-17, SPIKE; PMID 25910212, 27827373, 33961781, 34316702, 9121482, 24457600, 25416956, 16751658, 19636380, 20601937, 22325352, 27705803, 16713569]; PHC3 [HINT, InnateDB; PMID 33961781, 34316702, 24457600]; PTN [HPRD, SPIKE; PMID 16169070, 16713569]; RING1 [HINT, HPRD, HuRI, InnateDB, IntAct, Lit-BM-17, SPIKE; PMID 15386022, 16359901, 19451220, 20601937, 22897849, 33961781, 34133714, 34316702, 9858531, 9199346, 24457600, 25416956, 22493164, 32296183, 16751658, 19636380, 22325352, 27705803, 16189514]; RYBP [HINT, InnateDB, IntAct; PMID 33961781, 34316702, 24457600]; UBC [HINT, SPIKE; PMID 19233177, 20601937]; UBE2D3 [HINT, Lit-BM-17; PMID 16714294, 21772249, 24614341, 26151332, 33589814]; USP7 [HINT, IntAct; PMID 20601937, 20800574]; YAF2 [HINT, InnateDB; PMID 33961781, 34316702, 24457600]; ZBTB16 [HINT, HPRD, SPIKE; PMID 12408802, 19451220, 16189514]

Intercellular roles and location: intracellular, transmembrane